Ichthyosis follicularis, alopecia, and photophobia syndrome
KEGG disease H00740
Category: Congenital malformation

Ichthyosis follicularis, alopecia, and photophobia (IFAP) syndrome is a rare X-linked genetic disorder characterized by congenital ichthyosis follicularis and noncicatricial universal alopecia. Photophobia is also present in early childhood. Other features include short stature, seizures, and mental retardation. The causative gene is MBTPS2 which encodes a membrane-embedded zinc metalloprotease involved in endoplasmic reticulum stress response. Recently, it has been reported that mutations in SREBF1, encoding sterol regulatory element binding transcription factor 1, cause autosomal dominant IFAP syndrome.

[Genes]
- (IFAP1) MBTPS2 (membrane bound transcription factor peptidase, site 2)
- (IFAP2) SREBF1 (sterol regulatory element binding transcription factor 1)

[Pathways]
- Insulin signaling pathway (hsa04910)
- Protein processing in endoplasmic reticulum (hsa04141)
- AMPK signaling pathway (hsa04152)

[Classification]
- Human diseases in ICD-11 classification > 20 Developmental anomalies > Multiple developmental anomalies or syndromes > LD27  Syndromes with skin or mucosal anomalies as a major feature

[Cross-references]
- ICD-11: LD27.2
- MeSH: C536085
- OMIM: 308205 619016

[References]
- Megarbane H and Megarbane A. Ichthyosis follicularis, alopecia, and photophobia (IFAP) syndrome. Orphanet J Rare Dis 6:29 (2011) doi:10.1186/1750-1172-6-29
- Megarbane H et al. Ichthyosis follicularis, alopecia, and photophobia (IFAP) syndrome: report of a new family with additional features and review. Am J Med Genet A 124A:323-7 (2004) doi:10.1002/ajmg.a.20352
- Keyvani K et al. Ichthyosis follicularis, alopecia, and photophobia (IFAP) syndrome: clinical and neuropathological observations in a 33-year-old man. PMID:9714442
- Wang H et al. Mutations in SREBF1, Encoding Sterol Regulatory Element Binding Transcription Factor 1, Cause Autosomal-Dominant IFAP Syndrome. Am J Hum Genet 107:34-45 (2020) doi:10.1016/j.ajhg.2020.05.006
